RbkR regulon
Pyrococcus abyssi GE5, RegPrecise 3

Biological process: Riboflavin biosynthesis
Effector: Flavin mononucleotide
Regulator family: [Other]
Regulator locus tag: PAB0917
Regulog: RbkR - Thermococcales
Regulator type: Transcription factor
Size: 1 genes in 1 operons
Method: comparative genomics reconstruction; positions are relative to the first gene's start codon

Regulated operons:
- ribU. Site: TCGTTCAAAATTTGGAACAT at -62 (score 5.5). Genes: ribU (PAB2198): Substrate-specific component RibU of riboflavin ECF transporter.
